Automatic matches of the figure's words to Homo sapiens gene names (unchecked): NOS1, CALM1, CALM2, CALM3, KRIT1, CAMKMT, ROCK1, ROCK2, RHOA, MLC1, LRG1, ARHGEF12, PRKG1, SGCB, GUCY1A2, GUCY1A1, GUCY1B1, GUCY1B2

Caption: Proposed mechanism involved in pathological NO-induced synapse elimination. The emergence of new sources for the synthesis of pathological amounts of NO under neurodegenerative conditions is caused by upregulation of nNOS in sick neurons. Through a paracrine/retrograde signaling pathway, NO activates sGC in neighboring target presynaptic boutons. The sustained rise of cGMP within presynaptic terminals subsequently stimulates PKG, which either directly and/or indirectly through other mediators activates RhoA/ROCK signaling. Finally, ROCK can directly and/or indirectly phosphorylate MLC, thereby inducing actomyosin contraction underlying synaptic bouton retraction.
Paper: Nitric Oxide Induces Pathological Synapse Loss by a Protein Kinase G-, Rho Kinase-Dependent Mechanism Preceded by Myosin Light Chain Phosphorylation. Carmen R. Sunico, et al. J Neurosci. 2010 Jan 20;30(3):973-984. PMC6633085, F7
Pathway figure: Proposed mechanism involved in pathological NO-induced synapse elimination
